MNXR185347: cis,cis-delta11,29-3-oxo-C48:2-[acyl-carrier protein] synthase

Reaction: a cis,cis-delta11,29-3-oxo-C48:2-[acp] + CO2 + ACP = a cis,cis-delta9,27-C46:2-[acp] + Malonyl-acyl-carrierprotein-
Not balanced or not checked.

The same reaction in each source database:
- ModelSEED rxn43746 (cis,cis-delta11,29-3-oxo-C48:2-[acyl-carrier protein] synthase): Malonyl-acyl-carrierprotein- + a cis,cis-delta9,27-C46:2-[acp] = CO2 + ACP + a cis,cis-delta11,29-3-oxo-C48:2-[acp]
